Lithocholic Acid
Canis lupus familiaris, Comparative Toxicogenomics Database, MeSH D008095

Lithocholic Acid results in decreased activity of protein:
- DHRS4 (PMID 17827741)
